N,N'-bis(dichloroacetyl)-1,8-octamethylenediamine
Mus musculus, Comparative Toxicogenomics Database, MeSH C002491

Interactions in context:
- [nitrofen co-treated with N,N'-bis(dichloroacetyl)-1,8-octamethylenediamine] results in decreased expression of HOPX mRNA (PMID 30995255)
- [nitrofen co-treated with N,N'-bis(dichloroacetyl)-1,8-octamethylenediamine] results in decreased expression of HOPX protein (PMID 30995255)
- N,N'-bis(dichloroacetyl)-1,8-octamethylenediamine inhibits the reaction [Vitamin A results in increased expression of HOXA1 mRNA] (PMID 23696197)
- [nitrofen co-treated with N,N'-bis(dichloroacetyl)-1,8-octamethylenediamine] results in increased expression of ID2 mRNA (PMID 30995255)
- [nitrofen co-treated with N,N'-bis(dichloroacetyl)-1,8-octamethylenediamine] results in decreased expression of PDPN mRNA (PMID 30995255)
- [nitrofen co-treated with N,N'-bis(dichloroacetyl)-1,8-octamethylenediamine] results in decreased expression of PDPN protein (PMID 30995255)

Effects on cell and tissue processes:
- [nitrofen co-treated with N,N'-bis(dichloroacetyl)-1,8-octamethylenediamine] results in decreased lung development, in Embryo, Mammalian, Lung (PMID 30995255)
